pivalic acid
Sus scrofa, Comparative Toxicogenomics Database, MeSH C005566

Effects on cell and tissue processes:
- pivalic acid results in decreased carnitine transport, in Plasma (PMID 29344054)
- pivalic acid results in decreased carnitine transport, in Liver (PMID 29344054)
- pivalic acid results in decreased carnitine transport, in Muscle, Skeletal (PMID 29344054)
- [pivalic acid results in decreased carnitine transport] which results in decreased abundance of Carnitine, in Plasma (PMID 29344054)
- [pivalic acid results in decreased carnitine transport] which results in decreased abundance of Carnitine, in Liver (PMID 29344054)
- [pivalic acid results in decreased carnitine transport] which results in decreased abundance of Carnitine, in Muscle, Skeletal (PMID 29344054)
